Organism: Caulobacter crescentus CB15
Source: RegPrecise 3
Regulator type: RNA regulatory element
Size: 1 genes in 1 operons
Method: comparative genomics reconstruction; positions are relative to the first gene's start codon

Regulated operons:
- COG2119. Element: GCCGCCCACCTTTGG... at -148 (score 56.9). Genes: COG2119 (CC2370): Probable transmembrane protein.

Regulon: yybP-ykoY regulon
Regulator family: RF00080
Regulog: yybP-ykoY - Caulobacterales
